PRKD1 (Homo sapiens): relations recorded in PhosphoSitePlus

PRKD1 changes the state of SPHK2 [PMID 17635916].
PRKD1 controls phosphorylation of AKT1 [PMID 8978681, 9228007, 9445477, 9690513, 9722592, 10377409 and 1344 more]; AP2B1 [PMID 21049007, 31492751]; ARFIP1 [PMID 18669648, 18707149, 19413330, 20815410, 21406692, 21712546 and 17 more]; ATP7B [PMID 19520855, 21189263, 21712546, 23186163, 24719451, 27251275]; BAD [PMID 10558990, 10611223, 10926925, 10976111, 11020382, 11085518 and 134 more]; CACNA1C [PMID 22100296, 22310722, 24719451, 27251275, 31759979]; CERT1 [PMID 17442665, 17591919, 19005213, 21285358, 21712546, 22115753 and 13 more]; CFL1 [PMID 8824278, 10436159, 10644754, 11171090, 11276226, 11294912 and 102 more]; CREB1 [PMID 7798217, 7876182, 8552098, 8887554, 9528766, 9687510 and 114 more]; CTNNB1 [PMID 12432063, 19141652, 22511927, 24240237, 29108267, 37568667 and 1 more]; CTTN [PMID 19038333, 20363754, 21851590, 22496350, 24275569, 24719451 and 5 more]; DLC1 [PMID 21087603]; DNM1L [PMID 17553808, 18838687, 21646527, 23185298, 23979843, 24561342 and 48 more]; FAM83G [PMID 18669648, 20097925, 20166139, 21406692, 22424773, 23312004 and 9 more]; HDAC5 [PMID 11081517, 15728188, 16584705, 16980613, 18184930, 18332134 and 31 more]; HDAC7 [PMID 15623513, 16980613, 18509061, 18617643, 18669648, 19276368 and 34 more]; HSPB1 [PMID 1332886, 1730670, 10383393, 11383510, 11912188, 12096113 and 118 more]; HSPB6 [PMID 10196226, 12133854, 12716456, 15829720, 16674116, 17084643 and 20 more]; ITGB4 [PMID 22357621, 26580203]; JUN [PMID 1496019, 1922387, 7737130, 7744008, 8072547, 8137421 and 111 more]; KAT7 [PMID 21406692, 21659604, 21983960, 33014433, 34535630]; KCNH2 [PMID 23186163, 23312004, 29949809]; MAP3K5 [PMID 15755722, 15782121, 17671211, 17937911, 19004820, 19287004 and 11 more]; MAP4K1 [PMID 15743830, 24362026, 27251275]; MARK2 [PMID 19011111, 23312004, 24670416, 24719451, 27251275, 32645325].
PRKD1 controls phosphorylation of MBP [PMID 17939756]; MFF [PMID 17081983, 18212344, 18707149, 19651622, 20068231, 20164059 and 25 more]; MYBPC3 [PMID 20018870, 20151718, 20850451, 23277198, 23619294, 31519753]; OSBP [PMID 18510355, 18669648, 19664994, 20058876, 20071362, 20166139 and 18 more]; OXTR [PMID 35104164]; PAK4 [PMID 11668177, 17192257, 17494752, 18452278, 18669648, 18691976 and 55 more]; PAK5 [PMID 35969127]; PI4KB [PMID 11277933, 16100512, 16606619, 16912074, 18669648, 19648646 and 18 more]; PIK3R1 [PMID 19369195, 23129748, 23186163, 23749302, 24719451, 27251275 and 2 more]; PIP4K2A [PMID 16563698]; PIP5K1C [PMID 27775029, 30555634]; PPP1R14A [PMID 11287002, 12144526, 12495628, 12563012, 12604330, 12804574 and 10 more]; PTRH2 [PMID 18703509]; RABEP1 [PMID 16964243, 18669648, 19362540, 19413330, 19648646, 19651622 and 29 more]; REM1 [PMID 22076634, 23312004, 23911959, 24670416, 24719451, 27251275]; RIN1 [PMID 11784866, 15728188, 18491316, 18669648, 20736484, 21209314 and 12 more]; RTKN [PMID 22228765]; SNAI1 [PMID 19923321, 20940406, 22276203, 22791710, 37568667]; SPHK2 [PMID 17635916]; SPRY2 [PMID 16479008, 17255109, 19690147, 19864419, 37045830]; SSH1 [PMID 15159416, 19329994, 19567672, 20164059, 20686112, 20815410 and 18 more]; TCAP [PMID 18452278, 19764811, 22673903, 24280220, 27251275, 32937135]; TFAP2A [PMID 18845787]; TLR4 [PMID 20557879]; TLR5 [PMID 17442957, 20557879].
PRKD1 controls phosphorylation of VASP [PMID 7925440, 8182057, 9685341, 10922374, 11748216, 11919161 and 49 more].
PRKD1 has its phosphorylation controlled by ABL1 [PMID 12505989, 12637538, 15024053, 15226414, 16891660, 17804414]; PRKACA [PMID 20736484, 24643961]; PRKCA [PMID 11741879, 11912133, 11948398, 12409308, 14607845, 15024053 and 54 more]; PRKCD [PMID 11741879, 11912133, 11948398, 12409308, 14607845, 15024053 and 54 more]; PRKCE [PMID 11741879, 11912133, 11948398, 12409308, 14607845, 15024053 and 54 more]; PRKCH [PMID 11741879, 11912133, 11948398, 12409308, 14607845, 15024053 and 54 more]; PRKD3 [PMID 11741879, 11912133, 11948398, 12409308, 14607845, 15024053 and 54 more]; SRC [PMID 12505989, 12637538, 15024053, 15226414, 16891660, 17804414 and 1 more].